Anti-inflammatory response favouring Leishmania parasite infection

Organism: Homo sapiens
Source: Reactome R-HSA-9662851; GO: negative regulation of inflammatory response to antigenic stimulus (GO:0002862)

Part of: Leishmania parasite growth and survival
Contains the pathways:
- LTC4-CYSLTR mediated IL4 production
- FCGR3A-mediated IL10 synthesis
- ADORA2B mediated anti-inflammatory cytokines production
- CD163 mediating an anti-inflammatory response

Macrophages specializing in tissue repair or associated with a Th2-type immune response are more permissive to infection with leishmania, since their defense mechanisms are not very efficient in eliminating the parasite and can contribute to its persistence (Lee et al. 2018).
Evidence (PubMed): 29247046

Members (sub-pathways included) (155): ADAM17, ADCY1, ADCY2, ADCY3, ADCY4, ADCY5, ADCY6, ADCY7, ADCY8, ADCY9, ADORA2B, AHCYL1, CALM1, CD163, CD247, CD3G, CREB1, CYSLTR1, CYSLTR2, DPEP1, DPEP2, FCGR1A, FCGR2A, FCGR3A, FGR, FURIN, FYN, GGT1, GGT5, GNAI1, GNAI2, GNAI3, GNAS, GNAT3, GNAZ, GNB1, GNB2, GNB3, GNB4, GNB5, GNG10, GNG11, GNG12, GNG13, GNG2, GNG3, GNG4, GNG5, GNG7, GNG8, GNGT1, GNGT2, HCK, IGHG1, IGHG2, IGHG3, IGHG4, IGHV, IGHV1-2, IGHV1-46, IGHV1-69, IGHV2-5, IGHV2-70, IGHV3-11, IGHV3-13, IGHV3-23, IGHV3-30, IGHV3-33, IGHV3-48, IGHV3-53, IGHV3-7, IGHV3-9, IGHV4-34, IGHV4-39, IGHV4-59, IGHV7-81, IGKC, IGKV1-12, IGKV1-16, IGKV1-17, IGKV1-5, IGKV1D-12, IGKV1D-16, IGKV1D-33, IGKV1D-39, IGKV2-29, IGKV2-30, IGKV2D-28, IGKV2D-30, IGKV2D-40, IGKV3-11, IGKV3-15, IGKV3-20, IGKV3D-20, IGKV4-1, IGKV5-2, IGLC1, IGLC2, IGLC3, IGLC6, IGLC7, IGLV, IGLV1-36, IGLV1-40, IGLV1-44, IGLV1-47, IGLV1-51, IGLV10-54, IGLV11-55, IGLV2-11, IGLV2-14, IGLV2-18, IGLV2-23, IGLV2-33, IGLV2-8, IGLV3-1, IGLV3-12, IGLV3-16, IGLV3-19, IGLV3-21, IGLV3-22, IGLV3-25, IGLV3-27, IGLV4-3, IGLV4-60, IGLV4-69, IGLV5-37, IGLV5-45, IGLV6-57, IGLV7-43, IGLV7-46, IGLV8-61, IL10, IL6, ITPR1, ITPR2, ITPR3, LYN, MAPK14, MYH9, PLCG1, PLCG2, PLK2, PRKACA, PRKACB, PRKACG, PRKAR1A, PRKAR1B, PRKAR2A, PRKAR2B, PRKX, RHBDF2, SRC, SYK, YES1
Leishmania major genes: LPG1G2